Pathway figure: Avoidance and subversion of eukaryotic homeostatic autophagy mechanisms by bacterial pathogens
Paper: Avoidance and subversion of eukaryotic homeostatic autophagy mechanisms by bacterial pathogens. Cheryl Miller, et al. J Mol Biol. ;428(17):3387-3398. PMC5010449, F1
Candidate Homo sapiens genes, from OCR of the figure and alias matching: BECN1, PRKAG3, MTOR, PRKAA2, PRKAA1, PRKAB1, PRKAG1, MAPK8, PRKAG2, PRKAB2, MAPK9, MAPK10, AKT2, AKT1, AKT3, MAP1LC3A

Caption: In the presence of amino acids, growth factors and energy, the mTOR complex represses autophagy by inhibiting the kinase activity of ULK1. The PI3K/Akt pathway inhibits autophagy, while AMPK activates autophagy by controlling mTOR activation under nutrient-limiting conditions. Upon autophagy induction (1), the ULK1 complex activates the BECN1/VPS34 complex to initiate (2) phagophore formation and nucleation. BECN1 can be activated directly by the IRE1α/JNK pathway or inhibited by the pharmacological drug 3-methyladenine (3-MA). Phagophore elongation (3) proceeds to engulf and sequester autophagic cargo and the phagophore membrane acquires LC3. Ubiquitin-like conjugation systems mediate the closure of the autophagosome (4). Maturation of the autophagosome (5) occurs via fusion with late endocytic/lysosomal compartments, forming the autolysosome where material is degraded. Autolysosomes are then recycled in a process that allows for lysosome reformation (6).
